Reaction: D-Fuconate <-> H2O + 2-Dehydro-3-deoxy-D-fuconate (SABIO-RK)
Pathways: Fructose and mannose metabolism
KEGG Reaction: R03671